Organism: Homo sapiens

Ligands in cell-cell communication lists:
[this receptor] (Galectin-1): listed by ICELLNET v2; PMID 20696842, 21427408

Receptor: LGALS1
Protein name: Galectin-1